EC 1.14.19.39: acyl-lipid DELTA12-acetylenase (BRENDA)
Synonyms: ACET, acetylenase, bifunctional D12/D15 fatty acid desaturase, CREP-1, CREP1, crepenylate synthase linoleate DELTA12-fatty acid acetylenase (desaturase), Crepenynate synthase, Delta-12 fatty acid acetylenase, DELTA12 acetylenase, DELTA12 fatty acid desaturase, DELTA12 linoleate acetylenase, DELTA12-desaturase, DELTA12-fatty acid dehydrogenase, DELTA12-fatty acid desaturase, DELTA12-fatty acid desaturases, DELTA12DS, FAD2, FAD2-1, FAD2-2, FAT-2, fatty acid DELTA12-desaturase, H6Cf0807, linoleoyl 12-desaturase, microsomal DELTA12-fatty acid desaturase
KEGG pathways: Linoleic acid metabolism
MetaCyc pathways: crepenynate biosynthesis

Protein:
- Crepis alpina, Acanthamoeba castellanii, Ricinus communis [Lee 1998, Minto 2002, Harwood 2007, Dehghan Nayeri 2014]
- gene and enzyme CREP1; Crepis alpina [Carlsson 2004]
- isoforms FAD2-2 and acetylenase; Helianthus annuus [Nam 2007]
- A2A1C4 (gene Cop-odeA, isolated from soil); Coprinopsis cinerea, Coprinopsis cinerea TD#822-2 [Zhang 2007]
- D9ZGG6 (gene Cf0807 or CfACET); Cantharellus formosus [Blacklock 2010]
- FAD7 (A9X2G9) (isoforms FAD2-2 and acetylenase); Crepis alpina [Nam 2007]
- fat-2 (G5EGA5) (gene fat-2); Caenorhabditis elegans [Zhou 2011]
- LOC112291137 (A9RQ27), LOC112278989 (A9RV06) (LOC112291137 (A9RQ27): FAD2-2; gene PpFAD2-2; LOC112278989 (A9RV06): FAD2-1; gene PpFAD2-1 encoding two isozymes); Physcomitrium patens [Chodok 2013]

Reaction and mechanism:
- linoleoyl-[glycerolipid] + 2 ferrocytochrome b5 + O2 + 2 H+ = crepenynyl-[glycerolipid] + 2 ferricytochrome b5 + 2 H2O (stereochemical mechanism in reaction with oleate); Crepis alpina [Carlsson 2004]

Natural substrates and products:
- H6Cf0807 is an acetylenase, that produces a trans DELTA12 double bond, while H6Cf0745 is a classical FAD2 desaturase. The Cantharellus formosus FAD2 homologue H6Cf0745 expression results in the production of only 16:2 DELTA9,12 and 18:2 DELTA9,12 in recombinant yeast cells supplemented with 18:2 DELTA9c,12c. Expression ofH6Cf0807 results in the production of crepenynic acid, 18:1 DELTA9c,12a. No C16 acetylenic fatty acid is detected. Supplementation with 18:2 DELTA9c,12t, alpha-linolenic acid, 18:3 DELTA9,12,15, or gamma-linolenic acid, 18:3 DELTA6,9,12, does not result in the production of other fatty acids, overview; Cantharellus formosus [Blacklock 2010]
- key enzyme in adaptation to low temperature, sequential changes in fatty acid composition on lowering environmental temperature, overview; Acanthamoeba castellanii [Harwood 2007]
- linoleate + NAD(P)H + O2 -> crepenynate + NAD(P)+ + H2O (enzyme is involved in biosynthesis of crepenynic acid); Crepis alpina [Lee 1998]
- linoleate + reduced acceptor + O2 -> crepenynate + acceptor + H2O (first committed step in the biosynthesis of fatty acid-derived acetylenic secondary natural products, e.g. matricaria esters); Crepis alpina [Minto 2002]
- phosphatidylcholine + reduced cytochrome b5 + O2 -> ? + cytochrome b5 + 2 H2O (with NADH); Physcomitrium patens [Chodok 2013]

Substrates and products:
- substrate specificity, the recombinant enzyme catalyzes also the DELTA15-desaturation of fatty acids, and is capable of producing very unusual n-1 polyunsaturated products, overview; Acanthamoeba castellanii [Harwood 2007]
- the enzyme is able to desaturate C16 and C18 fatty acids. When recombinantly expressed in yeast cells, the enzyme can also catalyze DELTA15 desaturation. The recombinant enzyme can also produce C14:2DELTA9,12, C15:2DELTA9,12, C17:2DELTA9,12, and C18:4DELTA6,9,12,15 when C14:1DELTA9, C15:1DELTA9, C17:1DELTA9, and C18:3DELTA6,9,12 substrates are available in yeast cells, product mass spectrometry analysis; Caenorhabditis elegans [Zhou 2011]
- linoleate + AH2 + O2 -> crepenynate + A + 2 H2O; Caenorhabditis elegans [Zhou 2011]
- linoleate + NADH + O2 -> crepenynate + NAD+ + H2O; Crepis alpina [Lee 1998]
- linoleate + NADPH + O2 -> crepenynate + NADP+ + H2O; Crepis alpina [Lee 1998]
- linoleate + reduced acceptor + O2 -> crepenynate + acceptor + H2O; Crepis alpina [Minto 2002]
- linoleate + reduced acceptor + O2 -> crepenynate + acceptor + H2O (enzyme is equally efficient with linoleate and oleate); Crepis alpina [Carlsson 2004]
- oleate + AH2 + O2 -> linoleate + A + 2 H2O (oxygenation at the sn-2 position); Acanthamoeba castellanii [Harwood 2007]
- oleate + AH2 + O2 -> linoleic acid + linolenic acid + A + 2 H2O (recombinant enzyme); Caenorhabditis elegans [Zhou 2011]
- oleate + reduced acceptor + O2 -> crepenynate + acceptor + H2O (enzyme is equally efficient with linoleate and oleate, via intermediates 9(Z),12(E)-octadecadienoate and 9,12(Z)-octadecadienoate, only the latter of which is further catalysed to give crepenynate, i.e. 9(Z)-octadecen-12-ynoate; product: product enantiomers in a ration of 3:1); Crepis alpina [Carlsson 2004]
- palmitoleic acid + O2 -> hexadecadienoic acid + hexadecatrienoic acid + A + 2 H2O (recombinant enzyme); Caenorhabditis elegans [Zhou 2011]
- palmitoleoate + AH2 + O2 -> 9,12,15-hexadecatrienoate + A + H2O (via intermediate DELTA9,12 hexadecadienoate; product: the product is n-1 polyunsaturated); Acanthamoeba castellanii [Harwood 2007]
- phosphatidylcholine + AH2 + O2 -> ?; Acanthamoeba castellanii [Harwood 2007]

Metals and ions:
- Fe2+ (the enzyme contains positionally conserved histidine box motifs that are believed to bind two active-site iron atoms and are critical to enzyme function); Cantharellus formosus [Blacklock 2010]

Activators (+):
- the enzyme is independently induced by oxygen, and temperature, while chilling alone is not sufficient to raise the enzyme activity. Chilling and lowered temperature cause an increase in desaturase activity, increased membrane unsaturation and subsequently fluidity, followed by phagocytosis, overview; Acanthamoeba castellanii [Harwood 2007]

Inhibitors (-):
- CN-; Crepis alpina [Lee 1998]

Function:
- the acetylenase gene, identified from the fungus, is phylogenetically distinct from known plant and fungal desaturases. The enzyme contains positionally conserved histidine box motifs that are believed to bind two active-site iron atoms and are critical to enzyme function; Cantharellus formosus [Blacklock 2010]
- the isozyme contains the three histidine clusters typical of the catalytic domains of DELTA12-desaturase enzymes; Physcomitrium patens [Chodok 2013]
- evolution (in plants, membrane-bound fatty acid desaturases are present in the plastid and the endoplasmic reticulum. The electron donors for plastid desaturases are typically ferredoxins, while endoplasmic reticulum enzymes use cytochrome b5 (Cytb5)); Ricinus communis [Dehghan Nayeri 2014]
- evolution (the microsomal DELTA12-fatty acid desaturase (FAD2) is located in the endoplasmic reticulum and uses phosphatidylcholine as acyl substrate and NADH, NADH-cytochrome b5 reductase, and cytochrome b5 as electron donors. This reaction involves concomitant reduction of molecular oxygen to water. In contrast, the plastidial DELTA12-fatty acid desaturase (FAD6) is located in the chloroplast and uses primarily glycolipids as acyl carriers and NAD(P)H, ferredoxin-NAD(P) reductase, and ferredoxin as electron donors); Physcomitrium patens [Chodok 2013]
- metabolism (the bifunctional desaturase and the acetylenase provide the enzymatic activities required to drive oleate through linoleate to crepenynate and the conjugated enyne (14Z)-dehydrocrepenynate, the branchpoint precursors to a major class of acetylenic natural products, biosynthesis of polyacetylenic metabolites in Basidiomycetes, overview); Cantharellus formosus [Blacklock 2010]
- physiological function (in plants, seed-specific delta-12 fatty acid desaturase 2 (FAD2) is responsible for the high content of linoleic acid by inserting a double bond at the delta-12 (omega-6) position of oleic acid. FAD2-2 genes encoding isoforms of the large and functionally diverse FAD2 gene family are detected in developing seeds suggesting their major roles in storage oil desaturation in seed); Ricinus communis [Dehghan Nayeri 2014]
- physiological function (to produce the accumulated natural product dehydrocrepenynic acid, chanterelle must have both FAD2/3 desaturase, EC 1.14.19.6. and acetylenase activities, production of the trans DELTA12 double bond by H6Cf0807); Cantharellus formosus [Blacklock 2010]

Localisation:
- strong expression of isoform acetylenase in young sunflowers. Functional expression of isoform appears to be affected by competition and collaboration with other enzymes; Helianthus annuus [Nam 2007]
- endoplasmic reticulum; Crepis alpina, Ricinus communis [Lee 1998, Dehghan Nayeri 2014]
- endoplasmic reticulum membrane (the transmembrane protein PpFAD2-1 contains three conserved histidine-rich motifs: the HXXXH motif from amino acid residue 99 to 103 (HECGH), the HXXHH motif from amino acid residue 135 to 139 (HRRHH), and the HXXHH motif from amino acid residue 309 to 313 (HVAHH) in the C-terminus); Physcomitrium patens [Chodok 2013]
- endoplasmic reticulum membrane (the transmembrane protein PpFAD2-2 contains three conserved histidine-rich motifs: the HXXXH motif from amino acid residue 99 to 103 (HECGH), the HXXHH motif from amino acid residue 135 to 139 (HRRHH), and the HXXHH motif from amino acid residue 309 to 313 (HVAHH) in the C-terminus); Physcomitrium patens [Chodok 2013]
- membrane (an integral membrane-bound protein); Coprinopsis cinerea [Zhang 2007]
- membrane (transmembrane enzyme); Ricinus communis [Dehghan Nayeri 2014]
- microsome; Crepis alpina, Physcomitrium patens, Ricinus communis [Lee 1998, Minto 2002, Chodok 2013, Dehghan Nayeri 2014]

Source tissue:
- both the acetylenase expression level and the co-expression of other desaturases may contribute to the tissue specificity of crepynate production; Crepis alpina [Nam 2007]
- cell culture (cell growth between 4°C and 32°C); Acanthamoeba castellanii [Harwood 2007]
- flower (high expression of isoforms FAD2-3 and FAD3in flower heads, moderate expression of isoforms FAD2-2 and acetylenase); Crepis alpina [Nam 2007]
- fruit body; Cantharellus formosus [Blacklock 2010]
- seed; Crepis alpina [Lee 1998, Minto 2002]
- seed (high expression of isoforms acetylenase and FAD2-2); Crepis alpina [Nam 2007]
- seed (seed-specific delta-12 fatty acid desaturase 2); Ricinus communis [Dehghan Nayeri 2014]

Subunits:
- enzyme motifs and domain organization, overview; Ricinus communis [Dehghan Nayeri 2014]
- secondary structure of the enzyme in a membrane bilayer, modeling, conformational studies of the recombinant segment of transmembrane domain TM-A, a hydrophobic peptide, which mainly folds into an alpha-helical structure, the helical content of the structure is increased in 40-80% 2,2,2-trifluoroethanol, overview; Crepis alpina [Minto 2002]

Cloning:
- chemical in vitro synthesis of a segment of the amino-proximate transmembrane domain TM-A, overview; Crepis alpina [Minto 2002]
- expression in Saccharomyces cerevisiae; Acanthamoeba castellanii [Harwood 2007]
- gene Cf0807 or CfACET, DNA and amino acid sequence determination and analysis, phylogenetic analysis, recombinant expression of His-tagged ACTE in Saccharomyces cerevisiae; Cantharellus formosus [Blacklock 2010]
- gene Cop-odeA, DNA and amino acid sequence determination and analysis, expression in Saccharomyces cerevisiae EH1315, fatty acid compositions of the yeast transformants compared to the wild-type cells, overview; Coprinopsis cinerea [Zhang 2007]
- gene Crep1 expressed in Saccharomyces cerevisiae YN94-1 strain; Crepis alpina [Lee 1998]
- gene CREP1, expression in Arabidopsis thaliana and in Saccharomyces cerevisiae, determination and identification of fatty acid content of transgenic plant lines and yeast strains; Crepis alpina [Carlsson 2004]
- gene FAD2, DNA and amino acid sequence deterination and analysis, encoded motifs in comparison, sequence comparisons and phylogenetic analysis; Ricinus communis [Dehghan Nayeri 2014]
- gene fat-2, sequence comparison and phylogenetic tree, expression in Saccharomyces cerevisiae strain S288C; Caenorhabditis elegans [Zhou 2011]
- gene PpFAD2-2, DNA and amino acid sequence determination and analysis, phylogenetic analysis and tree, expression in Saccharomyces cerevisiae strain INVSc1; Physcomitrium patens [Chodok 2013]
- genes PpFAD2-1, DNA and amino acid sequence determination and analysis, phylogenetic analysis and tree, expression in Saccharomyces cerevisiae strain INVSc1; Physcomitrium patens [Chodok 2013]

Purification:
- chemically constructed segment of the amino-proximate transmembrane domain TM-A by reversed phase chromatography; Crepis alpina [Minto 2002]

Names used:
- ACET; Cantharellus formosus [Blacklock 2010]
- acetylenase; Crepis alpina, Cantharellus formosus [Minto 2002, Blacklock 2010]
- bifunctional D12/D15 fatty acid desaturase; Coprinopsis cinerea [Zhang 2007]
- CREP-1; Crepis alpina [Minto 2002]
- CREP1; Crepis alpina [Carlsson 2004]
- delta-12 fatty acid desaturase 2; Ricinus communis [Dehghan Nayeri 2014]
- DELTA12 acetylenase; Crepis alpina [Carlsson 2004]
- DELTA12 fatty acid desaturase; Coprinopsis cinerea [Zhang 2007]
- DELTA12-desaturase; Crepis alpina, Caenorhabditis elegans [Minto 2002, Zhou 2011]
- DELTA12-fatty acid desaturase; Acanthamoeba castellanii [Harwood 2007]
- DELTA12-fatty acid desaturases; Physcomitrium patens [Chodok 2013]
- DELTA12DS; Coprinopsis cinerea [Zhang 2007]
- FAD2; Physcomitrium patens, Ricinus communis [Chodok 2013, Dehghan Nayeri 2014]
- FAD2-1; Physcomitrium patens [Chodok 2013]
- FAD2-2; Physcomitrium patens [Chodok 2013]
- FAT-2; Caenorhabditis elegans [Zhou 2011]
- fatty acid DELTA12-desaturase; Caenorhabditis elegans [Zhou 2011]
- H6Cf0807; Cantharellus formosus [Blacklock 2010]
- linoleoyl 12-desaturase; Cantharellus formosus [Blacklock 2010]
- microsomal DELTA12-fatty acid desaturase; Physcomitrium patens [Chodok 2013]
- microsomal omega-6 fatty acid desaturase; Ricinus communis [Dehghan Nayeri 2014]
- oleate desaturase; Ricinus communis [Dehghan Nayeri 2014]
- seed-specific delta-12 fatty acid desaturase 2; Ricinus communis [Dehghan Nayeri 2014]

References:
[Lee 1998] Lee, M.; Lenman, M.; Banas, A.; Bafor, M.; Singh, S.; Schweizer, M.; Nilsson, R.; Liljenberg, C.; Dahlqvist, A.; Gummeson, P.O.; Sjoedahl, S.; Green, A.; Stymne, S. Identification of non-heme diiron proteins that catalyze triple bond and epoxy group formation (1998), Science, 280, 915-918.
[Minto 2002] Minto, R.E.; Gibbons, W.J., Jr.; Cardon, T.B.; Lorigan, G.A. Synthesis and conformational studies of a transmembrane domain from a diverged microsomal DELTA12-desaturase (2002), Anal. Biochem., 308, 134-140.
[Carlsson 2004] Carlsson, A.S.; Thomaeus, S.; Hamberg, M.; Stymne, S. Properties of two multifunctional plant fatty acid acetylenase/desaturase enzymes (2004), Eur. J. Biochem., 271, 2991-2997.
[Nam 2007] Nam, J.W.; Kappock, T.J. Cloning and transcriptional analysis of Crepis alpina fatty acid desaturases affecting the biosynthesis of crepenynic acid (2007), J. Exp. Bot., 58, 1421-1432.
[Zhang 2007] Zhang, S.; Sakuradani, E.; Ito, K.; Shimizu, S. Identification of a novel bifunctional DELTA12/DELTA15 fatty acid desaturase from a basidiomycete, Coprinus cinereus TD#822-2 (2007), FEBS Lett., 581, 315-319.
[Harwood 2007] Harwood, J.L. Temperature stress: reacting and adapting: lessons from poikilotherms (2007), Ann. N. Y. Acad. Sci., 1113, 52-57.
[Blacklock 2010] Blacklock, B.J.; Scheffler, B.E.; Shepard, M.R.; Jayasuriya, N.; Minto, R.E. Functional diversity in fungal fatty acid synthesis: the first acetylenase from the Pacific golden chanterelle, Cantharellus formosus (2010), J. Biol. Chem., 285, 28442-28449.
[Zhou 2011] Zhou, X.; Green, A.; Singh, S. Caenorhabditis elegans ?12-desaturase FAT-2 is a bifunctional desaturase able to desaturate a diverse range of fatty acid substrates at the DELTA12 and DELTA15 positions (2011), J. Biol. Chem., 286, 43644-43650.
[Chodok 2013] Chodok, P.; Eiamsa-ard, P.; Cove, D.J.; Quatrano, R.S.; Kaewsuwan, S. Identification and functional characterization of two DELTA12-fatty acid desaturases associated with essential linoleic acid biosynthesis in Physcomitrella patens (2013), J. Ind. Microbiol. Biotechnol., 40, 901-913.
[Dehghan Nayeri 2014] Dehghan Nayeri, F.; Yarizade, K. Bioinformatics study of delta-12 fatty acid desaturase 2 (FAD2) gene in oilseeds (2014), Mol. Biol. Rep., 41, 5077-5087 .